MNXR115758: ceramidase

Reaction: an N-acylsphingosine (MNXM1105909) + H2O (WATER) = sphing-4-enine (MNXM1364421) + a fatty acid (MNXM739618)
Not balanced or not checked.
Compounds:
- an N-acylsphingosine (MNXM1105909; metacycM:N-Acylsphingosine), C19H36NO3*, charge 0, SMILES [*]C(=O)N[C@@H](CO)[C@H](O)/C=C/CCCCCCCCCCCCC
- H2O (WATER; mnx:WATER), H2O, charge 0, SMILES [H]O[H]
- sphing-4-enine (MNXM1364421; chebi:57756), C18H38NO2, charge 1, SMILES CCCCCCCCCCCCC/C=C/[C@@H](O)[C@@H]([NH3+])CO
- a fatty acid (MNXM739618; metacycM:Fatty-Acids), CO2*, charge -1, SMILES [*]C(=O)[O-]
EC numbers: 3.5.1.23 (ceramidase)

The same reaction in each source database:
- MetaCyc CERAMIDASE-RXN: an N-acylsphingosine + H2O => sphingosine + a fatty acid
